Organism: Homo sapiens

Regulation collected from pathway and interaction resources:
1. DOK7 (Protein Dok-7) induces transcription of [this gene product] [TransmiR; PMID 28454357]
2. HNF4A (Hepatocyte nuclear factor 4-alpha) induces transcription of [this gene product] [TransmiR; PMID 23775631]
3. TCF3 (Transcription factor E2-alpha) induces transcription of [this gene product] [TransmiR; PMID 28454357]

Target: hsa-miR-495-5p
Identifier: MIMAT0022924